Organism: Homo sapiens

Complexes listed under this subunit:
[this subunit] x6 [PDB; PDB:6l3u, PDB:6l3t, PDB:6l3v]

Subunit: GJC3